Regulation of expression of SLITs and ROBOs

Organism: Homo sapiens
Source: Reactome R-HSA-9010553

Expression of SLIT and ROBO proteins is regulated at the level of transcription, translation and protein localization and stability. LIM-homeodomain transcription factors LHX2, LHX3, LHX4, LHX9 and ISL1 have so far been implicated in a cell type-dependent transcriptional regulation of ROBO1, ROBO2, ROBO3 and SLIT2 (Wilson et al. 2008, Marcos-Mondejar et al. 2012, Kim et al. 2016). Homeobox transcription factor HOXA2 is involved in transcriptional regulation of ROBO2 (Geisen et al. 2008). Transcription of SLIT1 during optic tract development in Xenopus is stimulated by FGF signaling and may also involve the transcription factor HOXA2, but the mechanism has not been established (Atkinson-Leadbeater et al. 2010). PAX6 and the homeodomain transcription factor NKX2.2 are also implicated in regulation of SLIT1 transcription (Genethliou et al. 2009). An RNA binding protein, MSI1, binds ROBO3 mRNA and promotes its translation, thus increasing ROBO3 protein levels (Kuwako et al. 2010). A poorly studied E3 ubiquitin ligase ZSWIM8 promotes degradation of ROBO3 (Wang et al. 2013). ROBO1 is protein half-life is increased via deubiquitination of ROBO1 by a ubiquitin protease USP33 (Yuasa-Kawada et al. 2009, Huang et al. 2015). Interaction of SLIT2 with DAG1 (dystroglycan) is important for proper localization of SLIT2 at the floor plate (Wright et al. 2012). Interaction of SLIT1 with a type IV collagen COL4A5 is important for localization of SLIT1 to the basement membrane of the optical tectum (Xiao et al. 2011).
References, PMID: 19258013, 23217742, 18701067, 27819291, 21729787, 24012004, 20696379, 22457488, 20071533, 18547144, 25242263, 19706539

Part of: Signaling by ROBO receptors

Steps, following the curated links (steps without a link are placed after those that make their inputs):

Step 1: LHX2,(LHX9) binds the ROBO3 gene promoter
Reaction: ROBO3 gene + LHX2,(LHX9) => LHX2,(LHX9):ROBO3 gene
Takes place in: nucleoplasm
Based on studies in mice, a LIM-homeodomain transcription factor LHX2, and possibly LHX9, binds to conserved LHX2 binding elements in the promoter region of the ROBO3 gene (Wilson et al. 2008).
Where:
  LHX2,(LHX9) = any of LHX2, LHX9
  LHX2,(LHX9):ROBO3 gene = complex of ROBO3 gene, LHX2,(LHX9)
References, PMID: 18701067
Leads to: step 2

Step 2: ROBO3.1 expression is stimulated by LHX2,(LHX9)
Reaction: ROBO3 gene [nucleoplasm] => ROBO3.1 mRNA [cytosol]
Activated by: LHX2,(LHX9):ROBO3 gene [nucleoplasm] (active unit: LHX2,(LHX9))
Based on studies in mice, expression of the ROBO3.1 isoform from the ROBO3 gene is directly stimulated by LHX2 and possibly LHX9. LHX2/9-mediated regulation of ROBO3.1 levels is involved in midline crossing by commissural relay neurons of the dorsal spinal cord (Wilson et al. 2008). ROBO3.1 levels, however, seem to be unaffected by LHX2 in thalamocortical neurons (Marcos-Mondejar et al. 2012).
References, PMID: 18701067, 22457488
Leads to: step 7, step 3
Leads on, in another pathway, to: ROBO3.1 binds DCC (in Regulation of commissural axon pathfinding by SLIT and ROBO)

Step 3: ROBO3.1 mRNA translation is positively regulated by MSI1
Reaction: ROBO3.1 mRNA [cytosol] => ROBO3.1 [plasma membrane]
Activated by: ROBO3.1 mRNA:MSI1 [cytosol] (active unit: MSI1)
Based on studies in mice, binding of MSI1 to ROBO3.1 mRNA positively regulates ROBO3.1 mRNA translation, resulting in increased levels of ROBO3.1 protein. Similar to Robo3 knockout mice, Msi1 knockout mice also show sever abnormalities in axonal midline crossing and migration of precerebellar neurons (Kuwako et al. 2010).
Where:
  ROBO3.1 mRNA:MSI1 = complex of MSI1, ROBO3.1 mRNA
References, PMID: 20696379
Leads to: step 4
Leads on, in another pathway, to: ROBO3.1 antagonizes ROBO1/ROBO2 to allow floor plate crossing (in Regulation of commissural axon pathfinding by SLIT and ROBO); ROBO3.1 binds AKAP5 (in ROBO receptors bind AKAP5); ROBO3 binds NELL2 (in Regulation of commissural axon pathfinding by SLIT and ROBO)

Step 4: ZSWIM8 binds ROBO3.1
Reaction: ZSWIM8-CUL2 E3 ubiquitin ligase [cytosol] + ROBO3.1 [plasma membrane] => ROBO3.1:ZSWIM8-CUL2 [plasma membrane]
Based on studies in C. elegans and with recombinant human and mouse proteins, ZSWIM8 and its C. elegans orthologue EBAX-1 are predicted to be an E3 ubiquitin ligase component of the CUL2 ubiquitin ligase complex. ZSWIM8 co-immunoprecipitates with the CUL2 ubiquitin ligase complex components Elongin-B (ELOB) and Elongin-C (ELOC). The BC-box and Cul2-box of ZSWIM8 are needed for interaction with ELOB and ELOC, implying the presence of other CUL2 complex components in the complex of ZSWIM8, ELOB and ELOC. ZSWIM8 binds to wild-type ROBO3.1, but preferentially associates with misfolded or mutant ROBO3.1 proteins, suggesting that it is involved in the quality control of ROBO3.1 (Wang et al. 2013).
Where:
  ZSWIM8-CUL2 E3 ubiquitin ligase = complex of ZSWIM8, CUL2, RBX1, ELOC, ELOB
  ROBO3.1:ZSWIM8-CUL2 = complex of ZSWIM8-CUL2 E3 ubiquitin ligase, ROBO3.1
References, PMID: 24012004
Leads to: step 5

Step 5: ZSWIM8 ubiquitinates ROBO3.1
Reaction: ROBO3.1:ZSWIM8-CUL2 [plasma membrane] + ubiquitin [cytosol] => Ub-ROBO3.1:ZSWIM8-CUL2 [plasma membrane]
Enzyme or catalyst: ROBO3.1:ZSWIM8-CUL2 [plasma membrane], ubiquitin protein ligase activity (active unit: ZSWIM8-CUL2 E3 ubiquitin ligase) (EC 2.3.2.-)
Based on studies with C. elegans proteins, ZSWIM8 (orthologue of C. elegans EBAX-1) promotes ubiquitination of ROBO3.1 (orthologue of C. elegans SAX-3) (Wang et al. 2013).
Where:
  ubiquitin = any of RPS27A(1-76), UBA52(1-76), UBB(1-76), UBB(77-152), UBB(153-228), UBC(1-76), UBC(77-152), UBC(153-228), UBC(229-304), UBC(305-380), UBC(381-456), UBC(457-532), UBC(533-608), UBC(609-684)
  Ub-ROBO3.1:ZSWIM8-CUL2 = complex of Ub-ROBO3.1, ZSWIM8-CUL2 E3 ubiquitin ligase
  Ub-ROBO3.1: with ubiquitinylated lysine
References, PMID: 24012004
Leads to: step 6

Step 6: Proteasome degrades ubiquitinated ROBO3.1
Reaction: Ub-ROBO3.1:ZSWIM8-CUL2 [plasma membrane] => ZSWIM8-CUL2 E3 ubiquitin ligase [cytosol] + ubiquitin [cytosol]
Enzyme or catalyst: 26S proteasome [cytosol], endopeptidase activity
Based on studies using recombinant C. elegans proteins expressed in human 293T cells, ZSWIM8-mediated ubiquitination of ROBO3.1 targets ROBO3.1 for proteasome-mediated degradation (Wang et al. 2013).
Where:
  26S proteasome = complex of 20S CP, 19S regulatory particle
  20S CP = complex of 2 20S CP inner ring, 2 20S CP outer ring
  20S CP inner ring = complex of PSMB3, PSMB7, PSMB5, PSMB6, PSMB4, PSMB2, PSMB1
  20S CP outer ring = complex of PSMA6, PSMA3, PSMA7, PSMA1, PSMA5, PSMA2, PSMA4
  19S regulatory particle = complex of 19S RP lid, 19S RP base
  19S RP lid = complex of PSMD8, LP2
  LP2 = complex of 19S RP Lid Module 1, 19S RP LP3
  19S RP Lid Module 1 = complex of PSMD11, RPN8:RPN5:RPN9:RPN11
  RPN8:RPN5:RPN9:RPN11 = complex of PSMD14, PSMD7, PSMD12, PSMD13
  19S RP LP3 = complex of PSMD6, PSMD3, SEM1
  19S RP base = complex of ADRM1, PSMD1, RPT5:RPT4, PSMC2:PSMC1:PSMD2, RPT3:RPT6
  RPT5:RPT4 = complex of PSMC6, PSMC3
  PSMC2:PSMC1:PSMD2 = complex of RPT1:RPT2, PSMD2
  RPT1:RPT2 = complex of PSMC1, PSMC2
  RPT3:RPT6 = complex of PSMC5, PSMC4
References, PMID: 24012004

Step 7: MSI1 binds ROBO3.1 mRNA
Reaction: MSI1 + ROBO3.1 mRNA => ROBO3.1 mRNA:MSI1
Takes place in: cytosol
Based on studies in mice, MSI1, and RNA-binding protein, binds to ROBO3.1 mRNA (Kuwako et al. 2010).
References, PMID: 20696379

Step 8: ISL1 binds the SLIT2 gene enhancer
Reaction: SLIT2 gene + ISL1:LHX3/4:LDB1 => ISL1:LHX3/4:LDB1:SLIT2 gene
Takes place in: nucleoplasm
Based on studies in mice, the transcription factor ISL1, in complex with either LHX3 or LHX4, binds to an evolutionarily conserved LIM-HD binding site in the enhancer of the SLIT2 gene, located in the sixth intron of the SLIT2 gene. The complex of ISL1 and LHX4 regulates SLIT2 expression in branchiomotor neurons, while the complex of ISL1 and LHX3 regulates SLIT2 expression in somatic motor neurons (Kim et al. 2016). From the previous structural studies of the ISL1 complex with LHX3, conducted using mouse and rat proteins, it is known that LDB1 is also part of this complex (Thaler et al. 2002).
Where:
  ISL1:LHX3/4:LDB1 = any of ISL1:LHX3:LDB1, ISL1:LHX4:LDB1
  ISL1:LHX3:LDB1 = complex of 2 ISL1, 2 LHX3, LDB1 homodimer
  LDB1 homodimer = complex of 2 LDB1
  ISL1:LHX4:LDB1 = complex of 2 ISL1, LDB1 homodimer, 2 LHX4
  ISL1:LHX3/4:LDB1:SLIT2 gene = complex of SLIT2 gene, ISL1:LHX3/4:LDB1
References, PMID: 27819291, 12150931
Leads to: step 9

Step 9: SLIT2 gene expression is stimulated by ISL1
Reaction: SLIT2 gene [nucleoplasm] => SLIT2(31-1529) [extracellular region]
Activated by: ISL1:LHX3/4:LDB1:SLIT2 gene [nucleoplasm] (active unit: ISL1:LHX3/4:LDB1)
Based on studies in mice, the transcription factor ISL1, in complex with either LHX3 or LHX4, directly stimulates transcription of the SLIT2 gene. ISL1-mediated regulation of SLIT2 gene transcription in branchiomotor (BM) neurons and somatic motor (SM) neurons involves LHX4 and LHX3, respectively (Kim et al. 2016). Slit2 expression is diminished in Isl1 mutant mice (Lee et al. 2015).
SLIT2 is one of gene suggested to be repressed by the transcription factor ARX, involved in neuronal proliferation, migration, maturation and differentiation, as well as axon guidance (reviewed by Friocourt and Parnavelas, 2011).
References, PMID: 27819291, 25843547, 22355284
Leads to: step 10
Leads on, in another pathway, to: ROBO1 binds SLIT2 (in Signaling by ROBO receptors); ROBO2 binds SLIT2 (in Signaling by ROBO receptors); Glypican-1 (GPC1) binds SLIT2 (in Signaling by ROBO receptors); Proteolytic processing of SLIT (in Signaling by ROBO receptors); SLITs bind keratan sulfate (in Signaling by ROBO receptors)

Step 10: SLIT2 binds Dystroglycan
Reaction: Dystroglycan [plasma membrane] + SLIT2(31-1529) [extracellular region] => SLIT2:Dystroglycan [plasma membrane]
SLIT2 binds to dystroglycan (DAG1). The interaction involves the C-terminal region of human SLIT2. The species origin of the DAG1 construct was not specified and is assumed to be human. Dystroglycan is required for proper SLIT2 localization within the basement membrane and the floor plate. Dystroglycan glycosylation, mediated at least in part by B4GAT1 (B3GNT1) and ISPD, is likely required for its interaction with SLIT2, but it has not been annotated. Mice mutant for B4gat1, Ispd or Dag1 have axon guidance defects similar to those observed in Slit or Robo mutant mice (Wright et al. 2012).
Where:
  Dystroglycan = complex of DAG1(30-653), DAG1(654-895)
  SLIT2:Dystroglycan = complex of Dystroglycan, SLIT2(31-1529)
References, PMID: 23217742

Step 11: LHX2 binds to ROBO1 gene locus
Reaction: LHX2 + ROBO1 gene => LHX2:ROBO1 gene
Takes place in: nucleoplasm
Based on studies in mice, a LIM-homeodomain transcription factor LHX2 binds to evolutionarily conserved LHX2 binding elements about 30 kb downstream from the ROBO1 gene transcription start site (Marcos-Mondejar et al. 2012).
Where:
  LHX2:ROBO1 gene = complex of LHX2, ROBO1 gene
References, PMID: 22457488
Leads to: step 12

Step 12: ROBO1 gene expression is inhibited by LHX2
Reaction: ROBO1 gene [nucleoplasm] => ROBO1 [plasma membrane]
Inhibited by: LHX2:ROBO1 gene [nucleoplasm] (active unit: LHX2)
Based on studies in mice, LHX2, a LIM-homeodomain transcription factor, directly represses transcription of the ROBO1 gene by binding to evolutionarily conserved LHX2 binding sites upstream of the ROBO1 gene promoter region. LHX2 is involved in thalamocortical axon guidance (Marcos-Mondejar et al. 2012). In commissural relay neurons of the dorsal spinal cord, however, ROBO1 expression is not affected by LHX2 (Wilson et al. 2008).
Transcription factors GBX2 and LMO3 may be indirectly involved in ROBO1 gene expression regulation by LHX2 (Chatterjee et al. 2012).
References, PMID: 18701067, 22457488, 23136391
Leads on, in another pathway, to: ROBO3.1 antagonizes ROBO1/ROBO2 to allow floor plate crossing (in Regulation of commissural axon pathfinding by SLIT and ROBO); ROBO1 binds SLIT2 (in Signaling by ROBO receptors); SLIT1 binds ROBO1,(ROBO2) (in Regulation of cortical dendrite branching); ROBO1,ROBO2 bind SLIT3 (in Signaling by ROBO receptors); ROBO1 binds NRP1 (in Signaling by ROBO receptors)

Step 13: HOXA2 binds ROBO2 gene promoter
Reaction: HOXA2 + ROBO2 gene => HOXA2:ROBO2 gene
Takes place in: nucleoplasm
Based on studies in mice, the homeobox transcription factor HOXA2 binds to an evolutionarily conserved (also present in the human gene) HOX-PBX binding site in the second intron of the ROBO2 gene (Geisen et al. 2008). The heterodimerization partner of HOXA2 at the ROBO2 gene binding site is not known.
Where:
  HOXA2:ROBO2 gene = complex of HOXA2, ROBO2 gene
References, PMID: 18547144
Follows, from another pathway: HOXA2 mRNA is translated (in Activation of anterior HOX genes in hindbrain development during early embryogenesis)
Leads to: step 15

Step 14: LHX2 binds to ROBO2 gene locus
Reaction: LHX2 + ROBO2 gene => LHX2:ROBO2 gene
Takes place in: nucleoplasm
Based on studies in mice, a LIM-homeodomain transcription factor LHX2 binds to evolutionarily conserved LHX2 binding elements about 50 kb downstream from the ROBO2 gene transcription start site (Marcos-Mondejar et al. 2012).
Where:
  LHX2:ROBO2 gene = complex of LHX2, ROBO2 gene
References, PMID: 22457488
Leads to: step 15

Step 15: ROBO2 gene transcription is stimulated by HOXA2 and inhibited by LHX2
Reaction: ROBO2 gene [nucleoplasm] => ROBO2 [plasma membrane]
Activated by: HOXA2:ROBO2 gene [nucleoplasm] (active unit: HOXA2)
Inhibited by: LHX2:ROBO2 gene [nucleoplasm] (active unit: LHX2)
Based on studies in mice, the homeobox transcription factor HOXA2, which directly binds to an evolutionarily conserved site in the second intron of the ROBO2 gene, is needed for the maintenance of ROBO2 expression during pontine neuron migration (Geisen et al. 2008).
Also based on mouse studies, LHX2, a LIM-homeodomain transcription factor, directly represses transcription of the ROBO2 gene by binding to evolutionarily conserved LHX2 binding sites about 50 kb downstream from the ROBO2 gene transcription start site. LHX2 is involved in thalamocortical axon guidance (Marcos-Mondejar et al. 2012). In commissural relay neurons of the dorsal spinal cord, however, ROBO2 expression is not affected by LHX2 (Wilson et al. 2008).
In zebrafish, transcription of Robo2 is directly stimulated by Mecp2 (Leong et al. 2015).
References, PMID: 18701067, 26733807, 22457488, 18547144
Leads on, in another pathway, to: ROBO3.1 antagonizes ROBO1/ROBO2 to allow floor plate crossing (in Regulation of commissural axon pathfinding by SLIT and ROBO); SLIT1 binds ROBO1,(ROBO2) (in Regulation of cortical dendrite branching); ROBO2 binds SLIT2 (in Signaling by ROBO receptors); ROBO1,ROBO2 bind SLIT3 (in Signaling by ROBO receptors); ROBO2 binds AKAP5 (in ROBO receptors bind AKAP5)

Step 16: Transcription of ROBO3.2 mRNA
Reaction: ROBO3 gene [nucleoplasm] => ROBO3.2 mRNA [cytosol]
Based on studies in mice, a transcript variant ROBO3.2 is produced from nascent ROBO3 mRNA by alternative splicing. Existence of this splicing isoform is predicted to be conserved in humans and rats. The alternative splicing results in retention of the intronic sequence between exons 26 and 27, which creates a premature stop codon. While Robo3.1 mouse mRNA is expressed in the pre-crossing and crossing commissural axons, Robo3.2 mRNA is expressed after midline crossing and thought to block midline re-crossing (Chen et al. 2008).
References, PMID: 18466743
Leads to: step 17, step 18

Step 17: Translation of ROBO3.2 mRNA initiates NMD
Reaction: PABPC1 + Cap Binding Complex (CBC) + Exon Junction:UPF2:UPF3 Complex + ROBO3.2 mRNA + 80S ribosome + EIF4G1 + eRF3:GDP + ETF1 + transfer RNA => Translated ROBO3.2 mRNA in complex with NMD-initiating UPF2
Takes place in: cytosol
Based on studies in mice, ROBO3.2 mRNA, which contains a premature stop codon, is recognized by components of the nonsense mediated decay (NMD) machinery during translation. Association of ROBO3.2 mRNA with UPF2 and UPF1 was directly demonstrated in mouse cells, and presence of other translation and NMD components is assumed (Colak et al. 2013). In this step, we only show association of ROBO3.2 mRNA with the UPF2-containing exon junction complex. For detailed representation of UPF2 and UPF1 in NMD, please refer to the Reactome pathway 'Nonsense Mediated Decay (NMD)'.
Where:
  Cap Binding Complex (CBC) = complex of NCBP1, NCBP2
  Exon Junction:UPF2:UPF3 Complex = complex of Core Exon Junction Complex (Core EJC), RNPS1, UPF2, UPF3
  Core Exon Junction Complex (Core EJC) = complex of CASC3, EIF4A3(2-411), Magoh-Y14 complex
  Magoh-Y14 complex = complex of RBM8A, MAGOH,MAGOHB
  MAGOH,MAGOHB = any of magoh, MAGOHB
  UPF3 = any of UPF3A, UPF3B
  80S ribosome = complex of 60S ribosomal complex, 40S ribosomal complex
  60S ribosomal complex = complex of RPL29, RPL10A, RPL38, RPL27, RPL23, 5S rRNA (V00589), RPL37, RPL8, RPL34, RPL7, 28S rRNA (M11167), 5.8S rRNA (J01866), RPL3,RPL3L, RPL12, RPL18A, RPL17, RPL14, RPL19, RPL31, RPL24, RPL10,RPL10L, RPL35A, RPL11, RPL9, RPL21, RPL7A, RPL36, RPL6, RPL27A(2-148), RPL32, RPLP1, RPL26,RPL26L1, RPL13A, RPL36A,RPL36AL, RPL23A, RPL5, RPL28, RPL40 (UBA52), RPL18, RPL35, RPL15, RPL37A, RPL4, RPL22,RPL22L1, RPL13, RPL30, RPL41, RPLP0, RPLP2, RPL39,RPL39L
  RPL3,RPL3L = any of RPL3, RPL3L
  RPL10,RPL10L = any of RPL10, RPL10L
  RPL26,RPL26L1 = any of RPL26, RPL26L1
  RPL36A,RPL36AL = any of RPL36A, RPL36AL
  RPL22,RPL22L1 = any of RPL22, RPL22L1
  RPL39,RPL39L = any of RPL39, RPL39L
  40S ribosomal complex = complex of RPS13, RPS14, RPS7, RPS3, RPS20, RPS29, RPS18, RPS26, RPS19, RPS8, RPS12, RPS27A(77-156), RPS15A, RPS21, RPS28, FAU, RPS24, RPS6, RPS25, RPS4X,RPS4Y1,RPS4Y2, RPS9, RPS23, RPS5, RPS17, RPS16, RPS3A, RPS27,RPS27L, 18S rRNA (X03205), RPS15, RPSA, RPS11, RPS10, RPS2(1-293)
  RPS4X,RPS4Y1,RPS4Y2 = any of RPS4X, RPS4Y1, RPS4Y2
  RPS27,RPS27L = any of RPS27, RPS27L
  eRF3:GDP = complex of eRF3, GDP
  eRF3 = any of GSPT1, GSPT2
  Translated ROBO3.2 mRNA in complex with NMD-initiating UPF2 = complex of Exon Junction:UPF2:UPF3 Complex, 80S ribosome, ROBO3.2 mRNA:CBC:EIF4G1:PABPC1, eRF3:GDP, ETF1, transfer RNA
  ROBO3.2 mRNA:CBC:EIF4G1:PABPC1 = complex of PABPC1, Cap Binding Complex (CBC), ROBO3.2 mRNA, EIF4G1
References, PMID: 23746841

Step 18: Translation of ROBO3.2 mRNA is negatively regulated by NMD
Reaction: ROBO3.2 mRNA [cytosol] => ROBO3.2 [plasma membrane]
Inhibited by: Translated ROBO3.2 mRNA in complex with NMD-initiating UPF2 [cytosol] (active unit: Exon Junction:UPF2:UPF3 Complex)
Based on studies in mice, translation of ROBO3.2 mRNA in commissural axons at the floor plate is negatively regulated by nonsense mediated decay (NMD). Deficiency of NMD components results in aberrant axonal trajectories after crossing the midline (Colak et al. 2013).
References, PMID: 23746841
Leads on, in another pathway, to: ROBO3 binds NELL2 (in Regulation of commissural axon pathfinding by SLIT and ROBO)

Step 19: SLIT1 binds COL4A5
Reaction: SLIT1 [extracellular region] + Collagen alpha-5(IV) chains [extracellular region] => SLIT1:COL4A5 [plasma membrane]
Based on studies in zebrafish, SLIT1 binds to a type IV collagen COL4A5, which forms the basement membrane on the surface of the optical tectum. COL4A5 and HSPGs may act synergistically to anchor SLIT1 in the basement membrane. ROBO2 receptor is required for lamina-specific axon pathfinding of retinal ganglion cells in the optical tectum (Xiao et al. 2011).
Where:
  Collagen alpha-5(IV) chains = any of 3x4Hyp-3Hyp-GalHyl-COL4A5, 3x4Hyp-3Hyp-5Hyl-COL4A5, 3x4Hyp-3Hyp-GlcGalHyl-COL4A5, 3x4Hyp-3Hyp-COL4A5, 3x4Hyp-GalHyl-COL4A5, 3x4Hyp-5Hyl-COL4A5, 3x4Hyp-GlcGalHyl-COL4A5, 3x4Hyp-COL4A5, GalHyl-COL4A5, 5Hyl-COL4A5, COL4A5, GlcGalHyl-COL4A5
  3x4Hyp-3Hyp-GalHyl-COL4A5: with 3 x (2S,4R)-4-hydroxyproline, (2S,3S)-3-hydroxyproline, O5-galactosyl-L-hydroxylysine
  3x4Hyp-3Hyp-5Hyl-COL4A5: with 3 x (2S,4R)-4-hydroxyproline, (2S,3S)-3-hydroxyproline, (2S,5R)-5-hydroxylysine
  3x4Hyp-3Hyp-GlcGalHyl-COL4A5: with 3 x (2S,4R)-4-hydroxyproline, (2S,3S)-3-hydroxyproline, O5-glucosylgalactosyl-L-hydroxylysine
  3x4Hyp-3Hyp-COL4A5: with 3 x (2S,4R)-4-hydroxyproline, (2S,3S)-3-hydroxyproline
  3x4Hyp-GalHyl-COL4A5: with 3 x (2S,4R)-4-hydroxyproline, O5-galactosyl-L-hydroxylysine
  3x4Hyp-5Hyl-COL4A5: with 3 x (2S,4R)-4-hydroxyproline, (2S,5R)-5-hydroxylysine
  3x4Hyp-GlcGalHyl-COL4A5: with 3 x (2S,4R)-4-hydroxyproline, O5-glucosylgalactosyl-L-hydroxylysine
  3x4Hyp-COL4A5: with 3 x (2S,4R)-4-hydroxyproline
  GalHyl-COL4A5: with O5-galactosyl-L-hydroxylysine
  5Hyl-COL4A5: with (2S,5R)-5-hydroxylysine
  GlcGalHyl-COL4A5: with O5-glucosylgalactosyl-L-hydroxylysine
  SLIT1:COL4A5 = complex of SLIT1, Collagen alpha-5(IV) chains
References, PMID: 21729787

Step 20: USP33 deubiquitinates ROBO1
Reaction: PolyUb-ROBO1 [plasma membrane] + H2O [cytosol] => ROBO1 [plasma membrane] + 3 ubiquitin [cytosol]
Enzyme or catalyst: USP33 [cytosol], cysteine-type deubiquitinase activity (EC 3.4.19.12)
The ubiquitin protease USP33 deubiquitinates ROBO1, thus stabilizing it and increasing the concentration of ROBO1 at the plasma membrane (Yuasa-Kawada et al. 2009, Huang et al. 2015). USP33 is frequently downregulated in colorectal cancer, which is associated with lymph node metastasis and poor survival (Huang et al. 2015). USP33 is required for SLIT-ROBO1-mediated inhibition of breast cancer cell migration (Yuasa-Kawada et al. 2009). Ubiquitin ligases that ubiquitinate ROBO1 are not known.
Where:
  PolyUb-ROBO1: with ubiquitinylated lysine
References, PMID: 25242263, 19706539

Participating genes (164): ADRM1, CASC3, COL4A5, CUL2, DAG1, EIF4A3, EIF4G1, ELOB, ELOC, ETF1, FAU, GSPT1, GSPT2, HOXA2, ISL1, J01866, LDB1, LHX2, LHX3, LHX4, LHX9, M11167, MAGOH, MAGOHB, MSI1, NCBP1, NCBP2, PABPC1, PSMA1, PSMA2, PSMA3, PSMA4, PSMA5, PSMA6, PSMA7, PSMB1, PSMB2, PSMB3, PSMB4, PSMB5, PSMB6, PSMB7, PSMC1, PSMC2, PSMC3, PSMC4, PSMC5, PSMC6, PSMD1, PSMD11, PSMD12, PSMD13, PSMD14, PSMD2, PSMD3, PSMD6, PSMD7, PSMD8, RBM8A, RBX1, RNPS1, ROBO1, ROBO2, ROBO3, ROBO3.1, RPL10, RPL10A, RPL10L, RPL11, RPL12, RPL13, RPL13A, RPL14, RPL15, RPL17, RPL18, RPL18A, RPL19, RPL21, RPL22, RPL22L1, RPL23, RPL23A, RPL24, RPL26, RPL26L1, RPL27, RPL27A, RPL28, RPL29, RPL3, RPL30, RPL31, RPL32, RPL34, RPL35, RPL35A, RPL36, RPL36A, RPL36AL, RPL37, RPL37A, RPL38, RPL39, RPL39L, RPL3L, RPL4, RPL41, RPL5, RPL6, RPL7, RPL7A, RPL8, RPL9, RPLP0, RPLP1, RPLP2, RPS10, RPS11, RPS12, RPS13, RPS14, RPS15, RPS15A, RPS16, RPS17, RPS18, RPS19, RPS2, RPS20, RPS21, RPS23, RPS24, RPS25, RPS26, RPS27, RPS27A, RPS27L, RPS28, RPS29, RPS3, RPS3A, RPS4X, RPS4Y1, RPS4Y2, RPS5, RPS6, RPS7, RPS8, RPS9, RPSA, SEM1, SLIT1, SLIT2, UBA52, UBB, UBC, UPF2, UPF3A, UPF3B, USP33, V00589, X03205, ZSWIM8